glucocorticoid biosynthesis

Source: MetaCyc pathway diagram

Processes:
1. O2 + progesterone + a reduced [NADPH-hemoprotein reductase] => H2O + an oxidized [NADPH-hemoprotein reductase] + 17-α-hydroxyprogesterone
   catalysed by: steroid 17-alpha-hydroxylase/17,20 lyase [membrane]
2. 17-α-hydroxyprogesterone + O2 + NADPH + H+ => H2O + NADP+ + 11-desoxycortisol
   catalysed by: CYP21A2 [membrane]
3. 2 a reduced adrenodoxin + 11-desoxycortisol + O2 + 2 H+ => 2 an oxidized adrenodoxin + cortisol + H2O
   catalysed by: steroid 11β-hydroxylase [membrane]

Identifier: PWY66-381
